Molecular Characteristics and Metastasis Predictor Genes of Triple-Negative Breast Cancer: A Clinical Study of Triple-Negative Breast Carcinomas
Molecular Characteristics and Metastasis Predictor Genes of Triple-Negative Breast Cancer: A Clinical Study of Triple-Negative Breast Carcinomas. Wen-Hung Kuo, et al. PLoS One. 2012;7(9):e45831. PMC3458056, F5

Deregulated genes from the 45-gene signature are colored in red. The direction of the arrows indicates a functional relationship between an upstream regulator and a downstream element. (A) The cellular proliferation network comprising five metastasis predictor genes (TGFB1, MYBL1, NNMT, UGCG, and SUPT16H) from the 45-gene signature. (B) Network diagram linking five metastasis predictor genes (MRAS, CLCA2, CHAF1B, POLR1B, and PRMT2) associated with TNF regulatory pathway.

Possible Homo sapiens genes, matched automatically to the figure's text: MAPK1, MAPK3, TNF, TERT, IL6, IGFBP5, CSNK2B, MYC, PRMT2, AR, MRAS, RELA, TP53, NFKBIB, CBX3
